# Signaling by Annexin
Organism: Homo sapiens
Source: CellPhoneDB v5

Ligand -> receptor pairs (+ joins subunits):
1. ANXA1 -> FPR1 (ligand-receptor)
2. ANXA1 -> FPR3 (ligand-receptor)
3. ANXA1 -> FPR2 (ligand-receptor; PMID 22610094)

Ligand-side genes: ANXA1 (Annexin A1)
Receptor genes: FPR1 (N-formyl peptide receptor 1); FPR2 (N-formyl peptide receptor 2); FPR3 (N-formyl peptide receptor 3)